A drug

[Properties]
  Formula: C8H8NO5. K
  Exact mass: 237.0040
  Mol weight: 237.25

[Efficacy]
  Antibacterial, Cell wall biosynthesis inhibitor, beta-Lactamase inhibitor

[Targets]
  beta-lactamases

[Class]
  Antibacterial
  DG01710  beta-Lactam antibiotic
  DG01713  Penicillin skeleton group
  DG01487  Clavam
  DG01479  beta-Lactamase inhibitor

The drug described above: Clavulanate potassium (JP18/USP)
KEGG drug D02370
Also called: CVA

[Classification]
  Drug groups > Antibacterial > DG01710  beta-Lactam antibiotic > DG01713  Penicillin skeleton group > DG01487  Clavam > DG01261  Clavulanic acid
  Drug groups > Antibacterial > DG01479  beta-Lactamase inhibitor > DG01261  Clavulanic acid
  Antimicrobials > Antibacterials > Cell wall biosynthesis inhibitor, beta-lactam > beta-Lactamase inhibitor
  Drugs listed in the Japanese Pharmacopoeia > Chemicals

[Comment]
  Chemical structure group: DG01261
  Product (mixture): D06485<JP/US>

[Cross-references]
  CAS: 61177-45-5
  PubChem: 7849429
  LigandBox: D02370
  NIKKAJI: J86.067K
